Organism: Homo sapiens
Source: DisGeNet, disease

Members (3):
EPO, PNPLA6, SCP2

Category: Polyneuropathy, Critical Illness